# 1-phosphatidylinositol-4,5-bisphosphate phosphodiesterase zeta-1 (gene PLCZ1, UniProt Q1RML2, BMDBP00074)

Organism: Bos taurus
Type: enzyme
EC: 3.1.4.11
General function: Involved in calcium ion binding
Specific function: The production of the second messenger molecules diacylglycerol (DAG) and inositol 1,4,5-trisphosphate (IP3) is mediated by activated phosphatidylinositol-specific phospholipase C enzymes. In vitro, hydrolyzes PtdIns(4,5)P2 in a Ca(2+)-dependent manner. Triggers intracellular Ca(2+) oscillations in oocytes solely during M phase and is involved in inducing oocyte activation and initiating embryonic development up to the blastocyst stage. Is therefore a strong candidate for the egg-activating soluble sperm factor that is transferred from the sperm into the egg cytoplasm following gamete membrane fusion. May exert an inhibitory effect on phospholipase-C-coupled processes that depend on calcium ions and protein kinase C, including CFTR trafficking and function.

## Associated metabolites
Inositol 1,4,5-trisphosphate